a docosanoyl-[acp domain within a fatty acid synthase] (cpd49009) in ModelSEED biochemistry

formula C36H68N3O9PR2S, charge 0; SMILES *[NH2+][C@@H](COP(=O)([O-])OCC(C)(C)[C@@H](O)C(=O)NCCC(=O)NCCSC(=O)CCCCCCCCCCCCCCCCCCCCC)C(*)=O

MetaCyc docosanoyl-TYPE-I-FAS-ACPs

Consumed in:
- NADP + a docosanoyl-[acp domain within a fatty acid synthase] <=> NADPH + H+ + a (2E)-docos-2-enoyl-[acp domain within a fatty acid synthase] (rxn57730)
- H+ + Malonyl-CoA + a docosanoyl-[acp domain within a fatty acid synthase] <=> CoA + CO2 + a 3-oxotetracosanoyl-[acp domain within a fatty acid synthase] (rxn57754)